Candidate Homo sapiens genes, from OCR of the figure and alias matching: IL1B, ADAMTS1, IL18
Candidate Mus musculus genes, from OCR of the figure and alias matching: Il1b, Adamts1, Il18

Caption: Intra-articular (IA) delivery of cargo-loaded nanoparticles for the treatment of OA. The therapeutic effects are obtained by the NPs targeting the three major factors including inflammatory factors, proteolytic enzymes, and reactive oxygen species (ROS) to inhibit NF-κB signaling pathway.
Paper: Current Nanoparticle-Based Technologies for Osteoarthritis Therapy. Guang-Zhen Jin. Nanomaterials (Basel). 2020 Dec;10(12):2368. PMC7760945, F3
Pathway figure: Intra-articular (IA) delivery of cargo-loaded nanoparticles for the treatment of OA
